MNXR149279: nucleoside oxidase (H2O2-forming)

Reaction: H(+) (MNXM1) + 9-riburonosyladenine (MNXM2096) + H2O2 (MNXM732620) = 5'-dehydroadenosine (MNXM2197) + O2 (MNXM735438) + H2O (WATER)
Mass and charge balanced.
Compounds:
- H(+) (MNXM1; mnx:PROTON), H, charge 1, SMILES [H+]
- 9-riburonosyladenine (MNXM2096; chebi:57605), C10H10N5O5, charge -1, SMILES NC1=NC=NC2=C1N=CN2[C@@H]1O[C@H](C(=O)[O-])[C@@H](O)[C@H]1O
- H2O2 (MNXM732620; chebi:16240), H2O2, charge 0, SMILES [H]OO[H]
- 5'-dehydroadenosine (MNXM2197; chebi:1958), C10H11N5O4, charge 0, SMILES NC1=NC=NC2=C1N=CN2[C@@H]1O[C@H](C=O)[C@@H](O)[C@H]1O
- O2 (MNXM735438; chebi:15379), O2, charge 0, SMILES O=O
- H2O (WATER; mnx:WATER), H2O, charge 0, SMILES [H]O[H]
EC numbers: 1.1.3.39 (nucleoside oxidase (H2O2-forming))

The same reaction in each source database:
- KEGG R05697: 5'-Dehydroadenosine + Oxygen + H2O <=> 9-Riburonosyladenine + Hydrogen peroxide
- MetaCyc RXN-11787 (nucleoside oxidase (H2O2-forming)): 5'-dehydroadenosine + dioxygen + H2O => adenin-9-yl riburonosate + hydrogen peroxide + H+
- Rhea 22540: 5'-dehydroadenosine + O2 + H2O = 9-riburonosyladenine + H2O2 + H(+)
- ModelSEED rxn11660 (R05697; nucleoside oxidase (H2O2-forming)): H2O + O2 + 5'-Dehydroadenosine = H2O2 + H+ + 9-Riburonosyladenine
